Reaction: Acid Blue 62 (MNXM1133077) + O2 (MNXM735438) = Acceptor (MNXM8975) + 2 H2O (WATER)
Not balanced or not checked.
Compounds:
- Acid Blue 62 (MNXM1133077; sabiorkM:32160), C20H19N2NaO5S, charge 0, SMILES NC1=C2C(=O)C3=CC=CC=C3C(=O)C2=C(NC2CCCCC2)C=C1S(=O)(=O)[O-].[Na+]
- O2 (MNXM735438; chebi:15379), O2, charge 0, SMILES O=O
- Acceptor (MNXM8975; keggC:C00028)
- H2O (WATER; mnx:WATER), H2O, charge 0, SMILES [H]O[H]

The same reaction in each source database:
- SABIO-RK: O2 + Acid Blue 62 = 2 H2O + Oxidized donor

Names: laccase
EC numbers: 1.10.3.2 (laccase)
Source identifiers: SABIO-RK 15801
MetaNetX MNXR195185
